Pathway figure: SSYYJN ameliorates CKD-induced muscle atrophy by inhibiting ferroptosis in tibialis anterior muscle cell via HIF-1A/SLC7A11 pathway
Paper: Shenshuai Yingyang Jiaonang ameliorates chronic kidney disease-associated muscle atrophy in rats by inhibiting ferroptosis mediated by the HIF-1α/SLC7A11 pathway. Liliang Ju, et al. Heliyon. 2024 Apr 30;10(8). PMC11043956, F7
Text mining of the figure suggests these Homo sapiens genes: SLC7A11, SLC3A2, GPX4

Caption: SSYYJN ameliorates CKD-induced muscle atrophy by inhibiting ferroptosis in tibialis anterior muscle cell via HIF-1α/SLC7A11 pathway. Treatment with SSYYJN induces an increase in HIF-1α, which in turn promotes SLC7A11 expression, then leads to the increase of Gpx4, GSH and the decrease of ROS, and ultimately inhibits muscle cell ferroptosis
